Reaction: NADH (MNXM10) + 3-oxoeicosanoyl-CoA (MNXM1104443) + H(+) (MNXM1) = 3-hydroxyicosanoyl-CoA (MNXM1363908) + NAD(+) (MNXM8)
Mass and charge balanced.
Compounds:
- NADH (MNXM10; chebi:57945), C21H27N7O14P2, charge -2, SMILES NC(=O)C1=CN([C@@H]2O[C@H](COP(=O)([O-])OP(=O)([O-])OC[C@H]3O[C@@H](N4C=NC5=C4N=CN=C5N)[C@H](O)[C@@H]3O)[C@@H](O)[C@H]2O)C=CC1
- 3-oxoeicosanoyl-CoA (MNXM1104443; chebi:65115), C41H68N7O18P3S, charge -4, SMILES CCCCCCCCCCCCCCCCCC(=O)CC(=O)SCCNC(=O)CCNC(=O)[C@H](O)C(C)(C)COP(=O)([O-])OP(=O)([O-])OC[C@H]1O[C@@H](N2C=NC3=C2N=CN=C3N)[C@H](O)[C@@H]1OP(=O)([O-])[O-]
- H(+) (MNXM1; mnx:PROTON), H, charge 1, SMILES [H+]
- 3-hydroxyicosanoyl-CoA (MNXM1363908; chebi:71455), C41H70N7O18P3S, charge -4, SMILES CCCCCCCCCCCCCCCCCC(O)CC(=O)SCCNC(=O)CCNC(=O)[C@H](O)C(C)(C)COP(=O)([O-])OP(=O)([O-])OC[C@H]1O[C@@H](N2C=NC3=C2N=CN=C3N)[C@H](O)[C@@H]1OP(=O)([O-])[O-]
- NAD(+) (MNXM8; chebi:57540), C21H26N7O14P2, charge -1, SMILES NC(=O)C1=CC=C[N+]([C@@H]2O[C@H](COP(=O)([O-])OP(=O)([O-])OC[C@H]3O[C@@H](N4C=NC5=C4N=CN=C5N)[C@H](O)[C@@H]3O)[C@@H](O)[C@H]2O)=C1

The same reaction in each source database:
- BiGG: H+ + Nicotinamide adenine dinucleotide - reduced + 3-oxoicosanoyl-CoA(4-) = Nicotinamide adenine dinucleotide + 3-hydroxyeicosanoyl-CoA (4-)
- VMH: Nicotinamide adenine dinucleotide + 3-hydroxyeicosanoyl-CoA => h + Nicotinamide adenine dinucleotide - reduced + 3-oxoeicosanoyl-CoA

Names: 3-Hydroxyacyl Coenzyme A Dehydrogenase

Source identifiers: BiGG HMR_3072, BiGG HMR_3113, VMH HMR_3072, VMH HMR_3113
MetaNetX MNXR158618
